enabled by Rbpms Mmus
Organism: Mus musculus
Type: Gene Ontology causal activity model

Steps, upstream to downstream:
1. activity of Rbpms [PMID 35472321]
   is causally upstream of or within step 2 (mitotic cytokinesis) [PMID 35472321]

2. mitotic cytokinesis
   occurs in: primitive cardiac myocyte [PMID 35472321]

Gene products: Rbpms